EC 3.4.11.18: methionyl aminopeptidase (BRENDA) (part 1 of 13)
Reaction: release of N-terminal amino acids, preferentially methionine, from peptides and arylamides
Class: Hydrolases > Acting on peptide bonds (peptidases) > Aminopeptidases
Synonyms: aminopeptidase, methionine, c1MetAP-Ia, c2MetAP-Ia, c3MetAP-Ib, CoCoEcMetAP, Ebp1, eMet-AP, ErbB-3 receptor binding protein, initiation factor 2 associated 67 kDa glycoprotein, L-methionine aminopeptidase, MAP, MAP-2, MAP-Pfu, MAP11, MAP1D, mAPA, MapB, MetAP, MetAP-1, MetAP-2, MetAP-I, MetAP-II, MetAP1, MetAP1a, MetAP1b, MetAP1c, MetAP1D, MetAP2, methionine amino peptidase type 2, methionine aminopeptidase, methionine aminopeptidase 1, methionine aminopeptidase 1b, methionine aminopeptidase 2, methionine aminopeptidase AbMetAPx, methionine aminopeptidase AbMetAPy, methionine aminopeptidase II, methionine aminopeptidase type 1, methionine aminopeptidase type 1a, methionine aminopeptidase type 1c, methionine aminopeptidase type 2, methionine aminopeptidase type I, methionine aminopeptidase type II, methionine aminopeptidase type-2, methionine aminopeptidase-1, methionine aminopeptidase-2, methionine aminopetidase-2, More, p67, p67eIF2, peptidase M, PVX_094985, TM1478, type 1 methionine aminopeptidase, type 2 methionine aminopeptidase, type I MetAP, type I methionine aminopeptidase, YpdF
MetaCyc pathways: Ac/N-end rule pathway; Arg/N-end rule pathway (eukaryotic)

Protein in Homo sapiens: studied in [Arfin 1995, Son 2002, Selvakumar 2004a, Priest 2009, Warder 2008, Arico-Muendel 2009, Alvarado 2009, Selvakumar 2009, Xiao 2010, Altmeyer 2010, Hou 2011, Ma 2011]; methionine aminopeptidase type 2 [Yang 2001, Wang 2003]; METAP2 (P50579) [Liu 1998, Cooper 2006, Sawanyawisuth 2007, Kass 2007, Upadhya 2006, Nonato 2006, Kawai 2006, Kowalinski 2007, Lu 2006, Marino 2007, Tucker 2008]; type I enzyme, expressed in Escherichia coli [Li 2004a]; MetAP1 isoform [Addlagatta 2005a]; enzyme type II, patients with human colorectal adenocarcinomas [Selvakumar 2004b]; patient with high-risk neuroblastoma [Morowitz 2005]; type I isoform [Li 2004b]; type I and type II enzyme [Brdlik 2004]; isoform ยตetAP2 [Kallander 2005]; METAP2 (P50579) (type II enzyme, Mn(II)-form) [Sheppard 2006]; colon cancer cell lines and patiens with colon tumors [Leszczyniecka 2006]; patients with rheumatoid arthritis [Bernier 2004]; METAP2 (P50579), METAP1 (P53582) [Hu 2007a, Hu 2006a, Hannig 2007b]; METAP1D (Q6UB28) (mitochondrial precursor) [Hu 2007b]; METAP1 (P53582) [Haldar 2008, Hu 2006b, Zhang 2013, Arya 2015]; METAP2 (P50579), METAP1 (P53582) (METAP2 (P50579): MetAP2; METAP1 (P53582): MetAP1) [Addlagatta 2006]; METAP2 (P50579) (isoform MetAP2) [Chiu 2014, Van Damme 2015]
Natural substrates and products in Homo sapiens: Met-peptide + H2O -> Met + peptide (the enzyme is directly involved in the regulation of growth factor-stimulated endothelial cell proliferation) [Yang 2001]; together with N-myristoyltransferase, enzyme plays a major role in the process of myristoylation of oncoproteins including the c-src family [Selvakumar 2004a]; Met-peptide + H2O -> Met + peptide [Cooper 2006, Hu 2007a, Kass 2007, Hu 2007b, Nonato 2006, Kawai 2006, Haldar 2008, Lu 2006]
Substrates and products in Homo sapiens: Met-4-nitroanilide + H2O -> Met + 4-nitroaniline [Yang 2001]; Met-7-amido-4-methylcoumarin + H2O -> Met + 7-amino-4-methylcoumarin [Yang 2001]; Met-Ala + H2O -> Met + Ala [Yang 2001]; Met-Ala-Ser + H2O -> Met + Ala-Ser [Yang 2001, Wang 2003, Leszczyniecka 2006, Alvarado 2009]; Met-Gly-Met-Met + H2O -> Gly-Met-Met + Met [Yang 2001]; Met-Gly-Met-Met + H2O -> Met + Gly-Met-Met [Yang 2001, Son 2002]; Met-Pro + H2O -> Met + Pro [Yang 2001]; Met-Ser + H2O -> Met + Ser [Yang 2001]; Met-Thr + H2O -> Met + Thr [Yang 2001]; Met-Val + H2O -> Met + Val [Yang 2001]; while the nature of the P1' residue of peptide substrates dictates the substrate specificity in the active site of metAP2 the P2' residue appears to play a key role in the kinetics of peptidolysis. The catalytic efficiency of dipeptide substrates is at least 250fold lower than those of the tripeptides. When the P1' amino acid of the peptide substrate is sterically large such as with L-Leu, MetAP2 exhibits no detectable activity. L-Nle is the only amino acid residue other than L-Met that can be accomodated at the N-terminus of a substrate [Yang 2001]; Nle-4-nitroanilide + H2O -> Nle + 4-nitroaniline [Yang 2001]; Met-Ala-Ser-Lys-(biotin)-Gly + H2O -> Met + Ala-Ser-Lys-(biotin)-Gly [Wang 2003]; Met-Gly-Ala-Gln-Phe-Ser-Lys-Thr + H2O -> Met + Gly-Ala-Gln-Phe-Ser-Lys-Thr [Wang 2003]; L-Met-N-myristoyltransferase + H2O -> L-Met + N-myristoyltransferase [Selvakumar 2004a]; L-Ala-PSI[C(O)S]Gly-L-Phe + H2O -> ? [Li 2004a]; L-Leu-L-Ala-L-Ser-L-Trp + H2O -> ? [Li 2004a]; L-Met-L-Ala-L-Ser + H2O -> ? [Li 2004a]; L-Met-L-Ala-L-Ser-L-Trp + H2O -> ? [Li 2004a]; L-Met-PSI[C(O)S]Gly-L-Phe + H2O -> ? [Li 2004a, Li 2004b]; L-Nle-L-Ala-L-Ser + H2O -> ? [Li 2004a]; L-Phe-L-Ala-L-Ser-L-Trp + H2O -> ? [Li 2004a]; L-Thr-PSI[C(O)S]Gly-L-Phe + H2O -> ? [Li 2004a]; L-Met-L-Pro-4-nitroanilide + H2O -> L-Met + L-Pro-4-nitroanilide [Addlagatta 2005a, Zhang 2013]; L-Met-L-Ala-L-Ser + H2O -> L-Met + L-Ala-L-Ser [Li 2004b]; L-Phe-PSI[C(O)S]Gly-L-Phe + H2O -> ? [Li 2004b]; no activity when using Glu-Ala-Ser and Leu-Ala-Ser peptides as substrates [Leszczyniecka 2006]; Met-Pro-p-nitroanilide + H2O -> Pro-p-nitroanilide + Met [Hu 2007b]; proto-oncogene c-Src + H2O -> ? [Hannig 2007b]; L-methionine-7-amido-4-methylcoumarin + H2O -> L-methionine + 7-amino-4-methylcoumarin [Marino 2007]; L-Met-Gly-L-Trp-L-Met-L-Asp + H2O -> L-Met + Gly-L-Trp-L-Met-L-Asp [Priest 2009]; cyclophillin A + H2O -> ? (MetAP2-specific substrate) [Warder 2008]
Substrates and products in Homo sapiens: eukaryotic elongation factor-2 + H2O -> ? (MetAP2-specific substrate) [Warder 2008]; glyceraldehye 3-phosphate dehydrogenase + H2O -> ? (MetAP2-specific substrate) [Warder 2008]; L-Met-L-Pro-p-nitroanilide + H2O -> L-Met + L-Pro-p-nitroanilide [Warder 2008]; SH3 binding glutamic acid rich-like protein + H2O -> ? (MetAP2-specific substrate) [Warder 2008]; thioredoxin-1 + H2O -> ? (MetAP2-specific substrate) [Warder 2008]; active site strutcure and substrate binding, overview [Alvarado 2009]; MAEIEIY + H2O -> L-Met + AEIEIY [Xiao 2010]; MAEWEIY + H2O -> L-Met + AEWEIY [Xiao 2010]; MAGAIHY + H2O -> L-Met + AGAIHY [Xiao 2010]; MAHAIHY + H2O -> L-Met + AHAIHY [Xiao 2010]; MAHIEIY + H2O -> L-Met + AHIEIY [Xiao 2010]; MAPIEIY + H2O -> L-Met + APIEIY [Xiao 2010]; MARIEIY + H2O -> L-Met + ARIEIY [Xiao 2010]; MAWIEIY + H2O -> L-Met + AWIEIY [Xiao 2010]; MGEIEIY + H2O -> L-Met + GEIEIY [Xiao 2010]; substrate specificity is systematically profiled by screening against a combinatorial peptide library and kinetic analysis of individually synthesized peptide substrates [Xiao 2010]; MPEIEIY + H2O -> L-Met + PEIEIY [Xiao 2010]; MTEIEIY + H2O -> L-Met + TEIEIY [Xiao 2010]; MVAAAAY + H2O -> L-Met + VAAAAY [Xiao 2010]; MVEIEIY + H2O -> L-Met + VEIEIY [Xiao 2010]; MVGVKPY + H2O -> L-Met + VGVKPY [Xiao 2010]; MVHQVLY + H2O -> L-Met + VHQVLY [Xiao 2010]; MVKIEIY + H2O -> L-Met + VKIEIY [Xiao 2010]; MVLSPAY + H2O -> L-Met + VLSPAY [Xiao 2010]; MVNPTVY + H2O -> L-Met + VNPTVY [Xiao 2010]; MGKVKVGV + H2O -> L-Met + GKVKVGV (N-terminal peptide of glyceraldehyde 3-phosphate dehydrogenase) [Chiu 2014]; MGNLKSVA + H2O -> L-Met + GNLKSVA (N-terminal peptide of endothelial nitric oxide synthase) [Chiu 2014]; MVKQIESK + H2O -> L-Met + VKQIESK (N-terminal peptide of thioredoxin-1) [Chiu 2014]; MVNPTVFF + H2O -> L-Met + VNPTVFF (N-terminal peptide of cyclophilin A) [Chiu 2014]; 14-3-3gamma protein + H2O -> ? (14-3-3gamma is a shared substrate between isoform MetAP1 and MetAP2 in HUVEC cells) [Zhang 2013]; L-methionine 4-nitroanilide + H2O -> L-methionine + 4-nitroaniline [Arya 2015]; MAPLDLDRWGRPVGRRRRPVRVYP-OH + H2O -> L-methionine + APLDLDRWGRPVGRRRRPVRVYP-OH (sequence corresponds to the N-terminus of the human serine/threonine-protein phosphatase 6 catalytic subunit protein) [Van Damme 2015]; MTNKSSLKNN-OH + H2O -> L-methionine + TNKSSLKNN-OH (sequence corresponds to the N-terminus of the yeast VHS3 protein) [Van Damme 2015]
Metals and ions in Homo sapiens: Co2+ (at low concentrations, 0.01 mM, Co2+ plays a key role in the stimulation of enzyme activity. It is still questionable that Co(II) is the physically relevant divalent cation) [Yang 2001]; Ca2+ (0.0001-0.001 mM, activity is enhanced 5-10fold) [Wang 2003]; Co2+ (stimulates activity of MetAP2 with Met-Ala-Ser or Met-Gly-Ala-Gln-Phe-Ser-Lys-Thr 10-20fold, maximal stimulation at 0.01 mM. In presence of 5 mM glutathione 30-40fold stimulation) [Wang 2003]; Mn2+ (stimulates activity of MetAP2 with Met-Ala-Ser or Met-Gly-Ala-Gln-Phe-Ser-Lys-Thr 10-20fold, maximal stimulation at 0.001 mM. In presence of 5 mM glutathione 30-40fold stimulation) [Wang 2003]; Zn2+ (0.0001-0.001 mM, activity of MetAP2 is enhanced 5-10fold) [Wang 2003]; Zn2+ (Zn2+ is the best metal cofactor for MetAP1) [Wang 2003]; Co2+ [Addlagatta 2005a, Marino 2007]; Co2+ (significant activation at 0.01 mM, at least two Co2+ ions, which may act cooperatively, are needed to promote catalysis) [Hu 2007b]; Zn2+ (slight activation) [Hu 2007b]; Co2+ (activates) [Alvarado 2009]
Inhibitors (-) in Homo sapiens: 7-amino-4-methylcoumarin (product inhibition) [Yang 2001]; Co2+ (1.0 mM CoCl2, 58% inhibition) [Yang 2001]; fumagillin [Yang 2001, Cooper 2006, Sawanyawisuth 2007, Lu 2006, Tucker 2008, Arico-Muendel 2009, Ma 2011]; L-Met (product inhibition) [Yang 2001]; L-Met-(RS)-sulfoxide [Yang 2001]; L-Nle (product inhibition) [Yang 2001]; Mg2+ (1.0 mM MgCl2, 21% inhibition) [Yang 2001]; Mn2+ (0.1 mM MnCl2, 26% inhibition. 5.0 mM, 36% inhibition) [Yang 2001]; Zn2+ (0.1 mM, complete inhibition) [Yang 2001]; 5-demethylovalicin (IC50: 17.7 nM, inhibition of recombinant enzyme) [Son 2002]; ovalicin [Son 2002, Arico-Muendel 2009]; fumagillin (a covalent bond is formed between a reactive epoxide of fumagillin and histidine-231 in the active site of Met-AP2. Fumagillin-based drugs inhibit MetAP-2 but not MetAP-1) [Liu 1998]; TNP-470 (is likely to inhibit the enzyme by occupying the active site in the same fashion as fumagillin) [Liu 1998]; A-310840 (IC50: 0.000031 mM for enzyme with Zn2+, 0.000043 mM for enzyme with Ni2+, 0.000069 mM for enzyme with Co2+, 0.000026 for enzyme with Fe2+, 0.0578 mM for enzyme with Mn2+) [Wang 2003]; A-311263 (IC50: 0.000121 mM for enzyme with Zn2+, 0.000107 mM for enzyme with Ni2+, 0.000149 mM for enzyme with Co2+, 0.00011 mM for enzyme with Fe2+, 0.000055 mM for enzyme with Mn2+) [Wang 2003]; 3-((4-methylpent-3-enoyl)amino)-N-1,3-thiazol-2-ylpyridine-2-carboxamide (wild-type, 50% inhibition at 0.0149 mM, mutant lacking N-terminal 66 amino acids, 50% inhibition at 0.00068 mM) [Li 2004a]; 3-((5-methylhex-4-enoyl)amino)-N-1,3-thiazol-2-ylpyridine-2-carboxamide (wild-type, 50% inhibition at 0.0074 mM, mutant lacking N-terminal 66 amino acids, 50% inhibition at 0.0010 mM) [Li 2004a]; 3-((cyclopent-1-en-1-ylcarbonyl)amino)-N-1,3-thiazol-2-ylpyridine-2-carboxamide (wild-type, 50% inhibition above 100 mM, mutant lacking N-terminal 66 amino acids, 50% inhibition above 100 mM) [Li 2004a]; 3-(benzoylamino)-N-1,3-thiazol-2-ylpyridine-2-carboxamide (wild-type, 50% inhibition above 100 mM, mutant lacking N-terminal 66 amino acids, 50% inhibition at 0.0074 mM) [Li 2004a]; 3-(hexanoylamino)-N-1,3-thiazol-2-ylpyridine-2-carboxamide (wild-type, 50% inhibition at 0.0867 mM, mutant lacking N-terminal 66 amino acids, 50% inhibition at 0.0020 mM) [Li 2004a]; 3-(pent-4-enoylamino)-N-1,3-thiazol-2-ylpyridine-2-carboxamide (wild-type, 50% inhibition above 0.1 mM, mutant lacking N-terminal 66 amino acids, 50% inhibition at 0.00079 mM) [Li 2004a]
Inhibitors (-) in Homo sapiens: 3-hydroxy-N-1,3-thiazol-2-ylpyridine-2-carboxamide (wild-type, 50% inhibition at 0.0081 mM, mutant lacking N-terminal 66 amino acids, 50% inhibition at 0.0035 mM) [Li 2004a]; isobutyl (2-((1,3-thiazol-2-ylamino)carbonyl)pyridin-3-yl)carbamate (wild-type, 50% inhibition above 100 mM, mutant lacking N-terminal 66 amino acids, 50% inhibition above 100 mM) [Li 2004a]; N-1,3-thiazol-2-ylpyridine-2-carboxamide (wild-type, 50% inhibition at 0.0104 mM, mutant lacking N-terminal 66 amino acids, 50% inhibition at 0.0049 mM) [Li 2004a]; Co2+ (in excess, a third Co2+ ion binds to the active site regions and results in inhibition) [Addlagatta 2005a]; A-357300 (reversible) [Morowitz 2005]; PPI-2458 [Cooper 2006]; [(1R)-1-carbamoyl-2-methyl-propyl]-carbamic acid-(3R,4S,5S,6R)-5-methoxy-4-[(2R,3R)-2-methyl-3-(3-methyl-but-2-enyl)-oxiranyl]-1-oxa-spiro[2.5]oct-6-yl ester (PPI-2458) [Cooper 2006]; fumagillin (inhibition of type II enzyme) [Brdlik 2004]; ovalicin (inhibition of type II enzyme) [Brdlik 2004]; TNP-470 (inhibition of type II enzyme) [Brdlik 2004]; 2-(1H-1,2,3-triazol-5-yl)pyridine (Co(II)-form, Ki,app-value 41 nM) [Kallander 2005]; 2-methyl-6-(1H-1,2,3-triazol-5-yl)pyridine (Co(II)-form, Ki,app-value 6 nM) [Kallander 2005]; 3,8-dihydroindeno(1,2-d)(1,2,3)triazole (Co(II)-form, Ki,app-value 52 nM) [Kallander 2005]; 3-(1H-1,2,3-triazol-5-yl)aniline (Co(II)-form, Ki,app-value 280 nM) [Kallander 2005]; 3-(1H-1,2,3-triazol-5-yl)phenol (Co(II)-form, Ki,app-value 300 nM) [Kallander 2005]; 3-(1H-1,2,3-triazol-5-yl)pyridine (Co(II)-form, Ki,app-value 260 nM) [Kallander 2005]; 3-methyl-2-(1H-1,2,3-triazol-5-yl)pyridine (Co(II)-form, Ki,app-value 52 nM) [Kallander 2005]; 4-(1H-1,2,3-triazol-5-yl)aniline (Co(II)-form, Ki,app-value 337 nM) [Kallander 2005]; 4-(1H-1,2,3-triazol-5-yl)phenol (Co(II)-form, Ki,app-value above 1000 nM) [Kallander 2005]; 4-(1H-1,2,3-triazol-5-yl)pyridine (Co(II)-form, Ki,app-value above 1000 nM) [Kallander 2005]; 4-methyl-2-(1H-1,2,3-triazol-5-yl)pyridine (Co(II)-form, Ki,app-value 8 nM, Mn(II)-form, 0.014 mM, 50% reduction of viability of human umbilical vein endothelial cell above 0.03 mM) [Kallander 2005]; 5-(1-benzofuran-2-yl)-1H-1,2,3-triazole (Co(II)-form, Ki,app-value 15 nM, Mn(II)-form, 26% inhibition at 0.02 mM, 50% reduction of viability of human umbilical vein endothelial cell at 0.006 mM) [Kallander 2005]; 5-(2-methoxyphenyl)-1H-1,2,3-triazole (Co(II)-form, Ki,app-value 150 nM) [Kallander 2005]; 5-(2-methylphenyl)-1H-1,2,3-triazole (Co(II)-form, Ki,app-value 112 nM) [Kallander 2005]
Inhibitors (-) in Homo sapiens: 5-(3,4-dibromophenyl)-1H-1,2,3-triazole (Co(II)-form, Ki,app-value 1 nM, Mn(II)-form, 0.016 mM, 50% reduction of viability of human umbilical vein endothelial cell at 0.002 mM) [Kallander 2005]; 5-(3-bromophenyl)-1H-1,2,3-triazole (Co(II)-form, Ki,app-value 4 nM) [Kallander 2005]; 5-(3-iodophenyl)-1H-1,2,3-triazole (Co(II)-form, Ki,app-value 16 nM) [Kallander 2005]; 5-(3-methylphenyl)-1H-1,2,3-triazole (Co(II)-form, Ki,app-value 18 nM) [Kallander 2005]; 5-(4-bromophenyl)-1H-1,2,3-triazole (Co(II)-form, Ki,app-value 3 nM, Mn(II)-form, 0.011 mM, 50% reduction of viability of human umbilical vein endothelial cell at 0.006 mM) [Kallander 2005]; 5-(4-chlorophenyl)-1H-1,2,3-triazole (Co(II)-form, Ki,app-value 6 nM, Mn(II)-form, 0.011 mM, 50% reduction of viability of human umbilical vein endothelial cell at 0.005 mM) [Kallander 2005]; 5-(4-ethylphenyl)-1H-1,2,3-triazole (Co(II)-form, Ki,app-value 30 nM) [Kallander 2005]; 5-(4-iodophenyl)-1H-1,2,3-triazole (Co(II)-form, Ki,app-value 1 nM, Mn(II)-form, not inhibitory at 0.02 mM, 50% reduction of viability of human umbilical vein endothelial cell at 0.02 mM) [Kallander 2005]; 5-(4-methylphenyl)-1H-1,2,3-triazole (Co(II)-form, Ki,app-value 15 nM, Mn(II)-form, 4400 nM, 50% reduction of viability of human umbilical vein endothelial cell at 0.03 mM) [Kallander 2005]; 5-(4-propylphenyl)-1H-1,2,3-triazole (Co(II)-form, Ki,app-value above 1000 nM) [Kallander 2005]; 5-biphenyl-2-yl-1H-1,2,3-triazole (Co(II)-form, Ki,app-value above 1000 nM) [Kallander 2005]; 5-methyl-2-(1H-1,2,3-triazol-5-yl)pyridine (Co(II)-form, Ki,app-value 3 nM, Mn(II)-form, 0.015 mM, 50% reduction of viability of human umbilical vein endothelial cell at 0.002 mM) [Kallander 2005]; 5-phenyl-1H-1,2,3-triazole (Co(II)-form, Ki,app-value 70 nM) [Kallander 2005]; N-benzyl-3-(1H-1,2,3-triazol-5-yl)aniline (Co(II)-form, Ki,app-value 29 nM) [Kallander 2005]; 3-(((2-(((1'-methyl-1,4'-bipiperidin-4-yl)methyl)amino)phenyl)sulfonyl)amino)-5,6,7,8-tetrahydronaphthalene-2-carboxylic acid 50% inhibition of enzyme at 0.000055 mM, 50% inhibition of proliferation of HT-1080 cells at 0.00037 mM [Sheppard 2006]; 3-(((2-(((1-(1-methylethyl)piperidin-4-yl)methyl)amino)phenyl)sulfonyl)amino)-5,6,7,8-tetrahydronaphthalene-2-carboxylic acid 50% inhibition of enzyme at 0.000046 mM, 50% inhibition of proliferation of HT-1080 cells at 0.00095 mM [Sheppard 2006]; 3-(((2-(((1-methylpiperidin-4-yl)methyl)amino)phenyl)sulfonyl)amino)-5,6,7,8-tetrahydronaphthalene-2-carboxylic acid 50% inhibition of enzyme at 0.000015 mM, 50% inhibition of proliferation of HT-1080 cells at 0.00013 mM [Sheppard 2006]
Inhibitors (-) in Homo sapiens: 3-(((2-(((2-(diethylamino)ethyl)carbamoyl)amino)phenyl)sulfonyl)amino)-5,6,7,8-tetrahydronaphthalene-2-carboxylic acid 50% inhibition of enzyme at 0.000017 mM, 50% inhibition of proliferation of HT-1080 cells at 0.00037 mM [Sheppard 2006]; 3-(((2-((1E)-3-((2-hydroxyethyl)(methyl)amino)prop-1-en-1-yl)phenyl)sulfonyl)amino)-5,6,7,8-tetrahydronaphthalene-2-carboxylic acid 50% inhibition of enzyme at 0.000015 mM, 50% inhibition of proliferation of HT-1080 cells at 0.000024 mM [Sheppard 2006]; 3-(((2-((1E)-3-(4-methylpiperazin-1-yl)prop-1-en-1-yl)phenyl)sulfonyl)amino)-5,6,7,8-tetrahydronaphthalene-2-carboxylic acid 50% inhibition of enzyme at 0.000018 mM, 50% inhibition of proliferation of HT-1080 cells at 0.000042 mM [Sheppard 2006]; 3-(((2-((1E)-3-(diethylamino)but-1-en-1-yl)-4-fluorophenyl)sulfonyl)amino)-5,6,7,8-tetrahydronaphthalene-2-carboxylic acid 50% inhibition of enzyme at 0.000016 mM, 50% inhibition of proliferation of HT-1080 cells at 0.00007 mM [Sheppard 2006]; 3-(((2-((1E)-3-(diethylamino)but-1-en-1-yl)phenyl)sulfonyl)amino)-5,6,7,8-tetrahydronaphthalene-2-carboxylic acid 50% inhibition of enzyme at 0.000019 mM, 50% inhibition of proliferation of HT-1080 cells at 0.00026 mM [Sheppard 2006]; 3-(((2-((1E)-3-(diethylamino)prop-1-en-1-yl)-4-fluorophenyl)sulfonyl)amino)-5,6,7,8-tetrahydronaphthalene-2-carboxylic acid 50% inhibition of enzyme at 0.000011 mM, 50% inhibition of proliferation of HT-1080 cells at 0.000006 mM [Sheppard 2006]; 3-(((2-((1E)-3-(diethylamino)prop-1-en-1-yl)phenyl)sulfonyl)amino)-5,6,7,8-tetrahydronaphthalene-2-carboxylic acid 50% inhibition of enzyme at 0.000012 mM, 50% inhibition of proliferation of HT-1080 cells at 0.000019 mM; 50% inhibition of enzyme at 0.000027 mM, 50% inhibition of proliferation of HT-1080 cells at 0.00029 mM [Sheppard 2006]; 3-(((2-((1E)-3-(dimethylamino)prop-1-en-1-yl)-4-fluorophenyl)sulfonyl)amino)-5,6,7,8-tetrahydronaphthalene-2-carboxylic acid 50% inhibition of enzyme at 0.000019 mM, 50% inhibition of proliferation of HT-1080 cells at 0.000036 mM [Sheppard 2006]; 3-(((2-((1E)-3-(dimethylamino)prop-1-en-1-yl)phenyl)sulfonyl)amino)-5,6,7,8-tetrahydronaphthalene-2-carboxylic acid 50% inhibition of enzyme at 0.000017 mM, 50% inhibition of proliferation of HT-1080 cells at 0.000081 mM [Sheppard 2006]; 3-(((2-((1E)-3-(ethyl(2-hydroxyethyl)amino)but-1-en-1-yl)phenyl)sulfonyl)amino)-5,6,7,8-tetrahydronaphthalene-2-carboxylic acid 50% inhibition of enzyme at 0.000015 mM, 50% inhibition of proliferation of HT-1080 cells at 0.000038 mM [Sheppard 2006]
Inhibitors (-) in Homo sapiens: 3-(((2-((1E)-3-(ethyl(methyl)amino)prop-1-en-1-yl)phenyl)sulfonyl)amino)-5,6,7,8-tetrahydronaphthalene-2-carboxylic acid 50% inhibition of enzyme at 0.000009 mM, 50% inhibition of proliferation of HT-1080 cells at 0.000023 mM [Sheppard 2006]; 3-(((2-((1E)-3-(methyl(1-methylethyl)amino)prop-1-en-1-yl)phenyl)sulfonyl)amino)-5,6,7,8-tetrahydronaphthalene-2-carboxylic acid 50% inhibition of enzyme at 0.000012 mM, 50% inhibition of proliferation of HT-1080 cells at 0.000027 mM [Sheppard 2006]; 3-(((2-((1E)-4-(diethylamino)but-1-en-1-yl)phenyl)sulfonyl)amino)-5,6,7,8-tetrahydronaphthalene-2-carboxylic acid 50% inhibition of enzyme at 0.000016 mM, 50% inhibition of proliferation of HT-1080 cells at 0.000049 mM; 50% inhibition of enzyme at 0.000025 mM, 50% inhibition of proliferation of HT-1080 cells at 0.00017 mM [Sheppard 2006]; 3-(((2-((1E)-5-(diethylamino)pent-1-en-1-yl)phenyl)sulfonyl)amino)-5,6,7,8-tetrahydronaphthalene-2-carboxylic acid 50% inhibition of enzyme at 0.000020 mM, 50% inhibition of proliferation of HT-1080 cells at 0.00012 mM; 50% inhibition of enzyme at 0.000028 mM, 50% inhibition of proliferation of HT-1080 cells at 0.000033 mM [Sheppard 2006]; 3-(((2-((2-(1-(1-methylethyl)pyrrolidin-2-yl)ethyl)amino)phenyl)sulfonyl)amino)-5,6,7,8-tetrahydronaphthalene-2-carboxylic acid 50% inhibition of enzyme at 0.000062 mM, 50% inhibition of proliferation of HT-1080 cells at 0.00035 mM [Sheppard 2006]; 3-(((2-((2-(1-(1-methylpiperidin-4-yl)pyrrolidin-2-yl)ethyl)amino)phenyl)sulfonyl)amino)-5,6,7,8-tetrahydronaphthalene-2-carboxylic acid 50% inhibition of enzyme at 0.000070 mM, 50% inhibition of proliferation of HT-1080 cells at 0.0005 mM [Sheppard 2006]; 3-(((2-((2-(1-(cyclohexylmethyl)pyrrolidin-2-yl)ethyl)amino)phenyl)sulfonyl)amino)-5,6,7,8-tetrahydronaphthalene-2-carboxylic acid 50% inhibition of enzyme at 0.00015 mM, 50% inhibition of proliferation of HT-1080 cells at 0.0015 mM [Sheppard 2006]; 3-(((2-((2-(1-piperidin-4-ylpyrrolidin-2-yl)ethyl)amino)phenyl)sulfonyl)amino)-5,6,7,8-tetrahydronaphthalene-2-carboxylic acid 50% inhibition of enzyme at 0.000069 mM, 50% inhibition of proliferation of HT-1080 cells at 0.0013 mM [Sheppard 2006]; 3-(((2-((2-(1H-imidazol-1-yl)ethyl)amino)phenyl)sulfonyl)amino)-5,6,7,8-tetrahydronaphthalene-2-carboxylic acid 50% inhibition of enzyme at 0.000010 mM, 50% inhibition of proliferation of HT-1080 cells at 0.0029 mM [Sheppard 2006]; 3-(((2-((2-(2-oxopyrrolidin-1-yl)ethyl)amino)phenyl)sulfonyl)amino)-5,6,7,8-tetrahydronaphthalene-2-carboxylic acid 50% inhibition of enzyme at 0.000040 mM, 50% inhibition of proliferation of HT-1080 cells at 0.0014 mM [Sheppard 2006]

References:
[Arfin 1995] Arfin, S.M.; Kendall, R.L.; Hall, L.; Weaver, L.H.; Stewart, A.E.; Matthews, B.W.; Bradshaw, R.A. Eukaryotic methionyl aminopeptidases: two classes of cobalt-dependent enzymes (1995), Proc. Natl. Acad. Sci. USA, 92, 7714-7718.
[Yang 2001] Yang, G.; Kirkpatrick, R.B.; Ho, T.; Zhang, G.F.; Liang, P.H.; Johanson, K.O.; Casper, D.J.; Doyle, M.L.; Marino, J.P., Jr.; Thompson, S.K.; Chen, W.; Tew, D.G.; Meek, T.D. Steady-State Kinetic Characterization of Substrates and Metal-Ion Specificities of the Full-Length and N-Terminally Truncated Recombinant Human Methionine Aminopeptidases (Type 2) (2001), Biochemistry, 40, 10645-10654.
[Son 2002] Son, K.H.; Kwon, J.Y.; Jeong, H.W.; Kim, H.K.; Kim, C.J.; Chang, Y.H.; Choi, J.D.; Kwon, B.M. 5-demethylovalicin, as a methionine aminopeptidase-2 inhibitor produced by Chrysosporium (2002), Bioorg. Med. Chem., 10, 185-188.
[Liu 1998] Liu, S.; Widom, J.; Kemp, C.W.; Crews, C.M.; Clardy, J. Structure of human methionine aminopeptidase-2 complexed with fumagillin (1998), Science, 282, 1324-1327.
[Wang 2003] Wang, J.; Sheppard, G.S.; Lou, P.; Kawai, M.; Park, C.; Egan, D.A.; Schneider, A.; Bouska, J.; Lesniewski, R.; Henkin, J. Physiologically relevant metal cofactor for methionine aminopeptidase-2 is manganese (2003), Biochemistry, 42, 5035-5042.
[Selvakumar 2004a] Selvakumar, P.; Lakshmikuttyamma, A.; Lawman, Z.; Bonham, K.; Dimmock, J.R.; Sharma, R.K. Expression of methionine aminopeptidase 2,N-myristoyltransferase, and N-myristoyltransferase inhibitor protein 71 in HT29 (2004), Biochem. Biophys. Res. Commun., 322, 1012-1017.
[Li 2004a] Li, J.Y.; Chen, L.L.; Cui, Y.M.; Luo, Q.L.; Gu, M.; Nan, F.J.; Ye, Q.Z. Characterization of full length and truncated type I human methionine aminopeptidases expressed from Escherichia coli (2004), Biochemistry, 43, 7892-7898.
[Addlagatta 2005a] Addlagatta, A.; Hu, X.; Liu, J.O.; Matthews, B.W. Structural basis for the functional differences between type I and type II human methionine aminopeptidases (2005), Biochemistry, 44, 14741-14749.
[Selvakumar 2004b] Selvakumar, P.; Lakshmikuttyamma, A.; Kanthan, R.; Kanthan, S.C.; Dimmock, J.R.; Sharma, R.K. High expression of methionine aminopeptidase 2 in human colorectal adenocarcinomas (2004), Clin. Cancer Res., 10, 2771-2775.
[Morowitz 2005] Morowitz, M.J.; Barr, R.; Wang, Q.; King, R.; Rhodin, N.; Pawel, B.; Zhao, H.; Erickson, S.A.; Sheppard, G.S.; Wang, J.; Maris, J.M.; Shusterman, S. Methionine aminopeptidase 2 inhibition is an effective treatment strategy for neuroblastoma in preclinical models (2005), Clin. Cancer Res., 11, 2680-2685.
[Cooper 2006] Cooper, A.C.; Karp, R.M.; Clark, E.J.; Taghizadeh, N.R.; Hoyt, J.G.; Labenski, M.T.; Murray, M.J.; Hannig, G.; Westlin, W.F.; Thompson, C.D. A novel methionine aminopeptidase-2 inhibitor, PPI-2458, inhibits non-Hodgkin's lymphoma cell proliferation in vitro and in vivo (2006), Clin. Cancer Res., 12, 2583-2590.
[Li 2004b] Li, J.Y.; Cui, Y.M.; Chen, L.L.; Gu, M.; Li, J.; Nan, F.J.; Ye, Q.Z. Mutations at the S1 sites of methionine aminopeptidases from Escherichia coli and Homo sapiens reveal the residues critical for substrate specificity (2004), J. Biol. Chem., 279, 21128-21134.
[Brdlik 2004] Brdlik, C.M.; Crews, C.M. A single amino acid residue defines the difference in ovalicin sensitivity between type I and II methionine aminopeptidases (2004), J. Biol. Chem., 279, 9475-9480.
[Kallander 2005] Kallander, L.S.; Lu, Q.; Chen, W.; Tomaszek, T.; Yang, G.; Tew, D.; Meek, T.D.; Hofmann, G.A.; Schulz-Pritchard, C.K.; Smith, W.W.; Janson, C.A.; Ryan, M.D.; Zhang, G.F.; Johanson, K.O.; Kirkpatrick, R.B.; Ho, T.F.; Fisher, P.W.; Mattern, M.R.; Johnson, R.K.; Hansbury, M.J.; Winkler, J.D.; Ward, K.W.; Veber, D.F.; Thompson, S.K. 4-Aryl-1,2,3-triazole: a novel template for a reversible methionine aminopeptidase 2 inhibitor, optimized to inhibit angiogenesis in vivo (2005), J. Med. Chem., 48, 5644-5647.
[Sheppard 2006] Sheppard, G.S.; Wang, J.; Kawai, M.; Fidanze, S.D.; Bamaung, N.Y.; Erickson, S.A.; Barnes, D.M.; Tedrow, J.S.; Kolaczkowski, L.; Vasudevan, A.; Park, D.C.; Wang, G.T.; Sanders, W.J.; Mantei, R.A.; Palazzo, F.; Tucker-Garcia, L.; Lou, P.; Zhang, Q.; Park, C.H.; Kim, K.H.; Petros, A.; Olejniczak, E.; Nettesheim, D.; Hajduk, P.; Henkin, J.; Lesniewski, R.; Davidsen, S.K.; Bell, R.L. Discovery and optimization of anthranilic acid sulfonamides as inhibitors of methionine aminopeptidase-2: a structural basis for the reduction of albumin binding (2006), J. Med. Chem., 49, 3832-3849.
[Leszczyniecka 2006] Leszczyniecka, M.; Bhatia, U.; Cueto, M.; Nirmala, N.R.; Towbin, H.; Vattay, A.; Wang, B.; Zabludoff, S.; Phillips, P.E. MAP1D, a novel methionine aminopeptidase family member is overexpressed in colon cancer (2006), Oncogene, 25, 3471-3478.
[Bernier 2004] Bernier, S.G.; Lazarus, D.D.; Clark, E.; Doyle, B.; Labenski, M.T.; Thompson, C.D.; Westlin, W.F.; Hannig, G. A methionine aminopeptidase-2 inhibitor, PPI-2458, for the treatment of rheumatoid arthritis (2004), Proc. Natl. Acad. Sci. USA, 101, 10768-10773.
[Hu 2007a] Hu, X.; Dang, Y.; Tenney, K.; Crews, P.; Tsai, C.W.; Sixt, K.M.; Cole, P.A.; Liu, J.O. Regulation of c-Src nonreceptor tyrosine kinase activity by bengamide A through inhibition of methionine aminopeptidases (2007), Chem. Biol., 14, 764-774.
[Sawanyawisuth 2007] Sawanyawisuth, K.; Wongkham, C.; Pairojkul, C.; Saeseow, O.T.; Riggins, G.J.; Araki, N.; Wongkham, S. Methionine aminopeptidase 2 over-expressed in cholangiocarcinoma: potential for drug target (2007), Acta Oncol., 46, 378-385.
[Kass 2007] Kass, D.; Bridges, R.S.; Borczuk, A.; Greenberg, S. Methionine aminopeptidase-2 as a selective target of myofibroblasts in pulmonary fibrosis (2007), Am. J. Respir. Cell Mol. Biol., 37, 193-201.
[Hu 2006a] Hu, X.; Addlagatta, A.; Matthews, B.W.; Liu, J.O. Identification of pyridinylpyrimidines as inhibitors of human methionine aminopeptidases (2006), Angew. Chem., 45, 3772-3775.
[Upadhya 2006] Upadhya, R.; Zhang, H.S.; Weiss, L.M. System for expression of microsporidian methionine amino peptidase type 2 (MetAP2) in the yeast Saccharomyces cerevisiae (2006), Antimicrob. Agents Chemother., 50, 3389-3395.
[Hu 2007b] Hu, X.V.; Chen, X.; Han, K.C.; Mildvan, A.S.; Liu, J.O. Kinetic and mutational studies of the number of interacting divalent cations required by bacterial and human methionine aminopeptidases (2007), Biochemistry, 46, 12833-12843.
[Nonato 2006] Nonato, M.C.; Widom, J.; Clardy, J. Human methionine aminopeptidase type 2 in complex with L- and D-methionine (2006), Bioorg. Med. Chem. Lett., 16, 2580-2583.
[Kawai 2006] Kawai, M.; BaMaung, N.Y.; Fidanze, S.D.; Erickson, S.A.; Tedrow, J.S.; Sanders, W.J.; Vasudevan, A.; Park, C.; Hutchins, C.; Comess, K.M.; Kalvin, D.; Wang, J.; Zhang, Q.; Lou, P.; Tucker-Garcia, L.; Bouska, J.; Bell, R.L.; Lesniewski, R.; Henkin, J.; Sheppard, G.S. Development of sulfonamide compounds as potent methionine aminopeptidase type II inhibitors with antiproliferative properties (2006), Bioorg. Med. Chem. Lett., 16, 3574-3577.
[Haldar 2008] Haldar, M.K.; Scott, M.D.; Sule, N.; Srivastava, D.K.; Mallik, S. Synthesis of barbiturate-based methionine aminopeptidase-1 inhibitors (2008), Bioorg. Med. Chem. Lett., 18, 2373-2376.
[Hannig 2007b] Hannig, G. Team work in protein processing (2007), Chem. Biol., 14, 732-734.
[Kowalinski 2007] Kowalinski, E.; Bange, G.; Bradatsch, B.; Hurt, E.; Wild, K.; Sinning, I. The crystal structure of Ebp1 reveals a methionine aminopeptidase fold as binding platform for multiple interactions (2007), FEBS Lett., 581, 4450-4454.
[Lu 2006] Lu, J.; Chong, C.R.; Hu, X.; Liu, J.O. Fumarranol, a rearranged fumagillin analogue that inhibits angiogenesis in vivo (2006), J. Med. Chem., 49, 5645-5648.
[Marino 2007] Marino, J.P.; Fisher, P.W.; Hofmann, G.A.; Kirkpatrick, R.B.; Janson, C.A.; Johnson, R.K.; Ma, C.; Mattern, M.; Meek, T.D.; Ryan, M.D.; Schulz, C.; Smith, W.W.; Tew, D.G.; Tomazek, T.A.; Veber, D.F.; Xiong, W.C.; Yamamoto, Y.; Yamashita, K.; Yang, G.; Thompson, S.K. Highly potent inhibitors of methionine aminopeptidase-2 based on a 1,2,4-triazole pharmacophore (2007), J. Med. Chem., 50, 3777-3785.
[Tucker 2008] Tucker, L.A.; Zhang, Q.; Sheppard, G.S.; Lou, P.; Jiang, F.; McKeegan, E.; Lesniewski, R.; Davidsen, S.K.; Bell, R.L.; Wang, J. Ectopic expression of methionine aminopeptidase-2 causes cell transformation and stimulates proliferation (2008), Oncogene, 2008, 1-10.
[Hu 2006b] Hu, X.; Addlagatta, A.; Lu, J.; Matthews, B.W.; Liu, J.O. Elucidation of the function of type 1 human methionine aminopeptidase during cell cycle progression (2006), Proc. Natl. Acad. Sci. USA, 103, 18148-18153.
[Addlagatta 2006] Addlagatta, A.; Matthews, B.W. Structure of the angiogenesis inhibitor ovalicin bound to its noncognate target, human type 1 methionine aminopeptidase (2006), Protein Sci., 15, 1842-1848.
[Priest 2009] Priest, R.C.; Spaull, J.; Buckton, J.; Grimley, R.L.; Sims, M.; Binks, M.; Malhotra, R. Immunomodulatory activity of a methionine aminopeptidase-2 inhibitor on B cell differentiation (2009), Clin. Exp. Immunol., 155, 514-522.
[Warder 2008] Warder, S.E.; Tucker, L.A.; McLoughlin, S.M.; Strelitzer, T.J.; Meuth, J.L.; Zhang, Q.; Sheppard, G.S.; Richardson, P.L.; Lesniewski, R.; Davidsen, S.K.; Bell, R.L.; Rogers, J.C.; Wang, J. Discovery, identification, and characterization of candidate pharmacodynamic markers of methionine aminopeptidase-2 inhibition (2008), J. Proteome Res., 7, 4807-4820.
[Arico-Muendel 2009] Arico-Muendel, C.C.; Benjamin, D.R.; Caiazzo, T.M.; Centrella, P.A.; Contonio, B.D.; Cook, C.M.; Doyle, E.G.; Hannig, G.; Labenski, M.T.; Searle, L.L.; Lind, K.; Morgan, B.A.; Olson, G.; Paradise, C.L.; Self, C.; Skinner, S.R.; Sluboski, B.; Svendsen, J.L.; Thompson, C.D.; Westlin, W.; White, K.F. Carbamate analogues of fumagillin as potent, targeted inhibitors of methionine aminopeptidase-2 (2009), J. Med. Chem., 52, 8047-8056.
[Alvarado 2009] Alvarado, J.J.; Nemkal, A.; Sauder, J.M.; Russell, M.; Akiyoshi, D.E.; Shi, W.; Almo, S.C.; Weiss, L.M. Structure of a microsporidian methionine aminopeptidase type 2 complexed with fumagillin and TNP-470 (2009), Mol. Biochem. Parasitol., 168, 158-167.
[Selvakumar 2009] Selvakumar, P.; Lakshmikuttyamma, A.; Das, U.; Pati, H.N.; Dimmock, J.R.; Sharma, R.K. NC2213: a novel methionine aminopeptidase 2 inhibitor in human colon cancer HT29 cells (2009), Mol. Cancer, 8, 65.
[Xiao 2010] Xiao, Q.; Zhang, F.; Nacev, B.A.; Liu, J.O.; Pei, D. Protein N-terminal processing: substrate specificity of Escherichia coli and human methionine aminopeptidases (2010), Biochemistry, 49, 5588-5599.
[Altmeyer 2010] Altmeyer, M.A.; Marschner, A.; Schiffmann, R.; Klein, C.D. Subtype-selectivity of metal-dependent methionine aminopeptidase inhibitors (2010), Bioorg. Med. Chem. Lett., 20, 4038-4044.
[Hou 2011] Hou, Y.P.; Sun, J.; Pang, Z.H.; Lv, P.C.; Li, D.D.; Yan, L.; Zhang, H.J.; Zheng, E.X.; Zhao, J.; Zhu, H.L. Synthesis and antitumor activity of 1,2,4-triazoles having 1,4-benzodioxan fragment as a novel class of potent methionine aminopeptidase type II inhibitors (2011), Bioorg. Med. Chem., 19, 5948-5954.
[Ma 2011] Ma, A.C.; Fung, T.K.; Lin, R.H.; Chung, M.I.; Yang, D.; Ekker, S.C.; Leung, A.Y. Methionine aminopeptidase 2 is required for hematopoietic stem cell initiation and proliferation (2011), Blood, 118, 5448-5457.
[Chiu 2014] Chiu, J.; Wong, J.W.; Hogg, P.J. Redox regulation of methionine aminopeptidase 2 activity (2014), J. Biol. Chem., 289, 15035-15043.
[Zhang 2013] Zhang, F.; Bhat, S.; Gabelli, S.B.; Chen, X.; Miller, M.S.; Nacev, B.A.; Cheng, Y.L.; Meyers, D.J.; Tenney, K.; Shim, J.S.; Crews, P.; Amzel, L.M.; Ma, D.; Liu, J.O. Pyridinylquinazolines selectively inhibit human methionine aminopeptidase-1 in cells (2013), J. Med. Chem., 56, 3996-4016.
[Arya 2015] Arya, T.; Reddi, R.; Kishor, C.; Ganji, R.J.; Bhukya, S.; Gumpena, R.; McGowan, S.; Drag, M.; Addlagatta, A. Identification of the molecular basis of inhibitor selectivity between the human and streptococcal type I methionine aminopeptidases (2015), J. Med. Chem., 58, 2350-2357 .
[Van Damme 2015] Van Damme, P.; Hole, K.; Gevaert, K.; Arnesen, T. N-terminal acetylome analysis reveals the specificity of Naa50 (Nat5) and suggests a kinetic competition between N-terminal acetyltransferases and methionine aminopeptidases (2015), Proteomics, 15, 2436-2446 .